Organism: Salmonella gallinarum (strain 287/91 / NCTC 13346)

Sub-pathway: CDP-diacylglycerol from sn-glycerol 3-phosphate
Step 1 of 3: Glycerol-3-phosphate acyltransferase, gene plsB (SG4078), UniProt B5R7T4, EC 2.3.1.15
  sn-glycerol 3-phosphate + an acyl-CoA = a 1-acyl-sn-glycero-3-phosphate + CoA [RHEA:15325]
  Location: Cell inner membrane; Peripheral membrane protein; Cytoplasmic side
  Evidence for the pathway: by sequence model

Pathway: CDP-diacylglycerol biosynthesis (phospholipid metabolism) in Salmonella gallinarum (strain 287/91 / NCTC 13346).
